Representation of the pymidine ribonucleotide de novo biosynthetic (A) and salvage (B) pathways
The role of the de novo pyrimidine biosynthetic pathway in Cryptococcus neoformans high temperature growth and virulence. Fabiano Assis de Gontijo, et al. Fungal Genet Biol. ;70:12-23. PMC4286198, F1

Representation of the pymidine ribonucleotide de novo biosynthetic (A) and salvage (B) pathways. (Adapted from http://www.yeastgenome.org/).

Candidate Homo sapiens genes, from OCR of the figure and alias matching: WDTC1, UCK1, MATN1
